MNXR133130: kynurenine--oxoglutarate transaminase

Reaction: alpha-aminobutyric acid (MNXM15850) + Keto-Acid (MNXM162544) = 2-oxobutanoate (MNXM159) + L-serine (MNXM737787)
Not balanced or not checked.
EC numbers: 2.6.1.7 (kynurenine--oxoglutarate transaminase)

The same reaction in each source database:
- SABIO-RK 7020: 2-Oxobutyrate + Serine = Aminobutyrate + Ketoacid
